Cadmium (part 1 of 30)
Mus musculus, Comparative Toxicogenomics Database, MeSH D002104

Cadmium results in increased expression of mRNA:
- Mir1306, Mir146b, Mir1892, Mir1895, Mir1896, Mir1897, Mir193b, Mir1966, Mir1967, Mir3057, Mir3075, Mir3076, Mir3098, Mir3102, Mir3470a, Mir3473e, Mir3474, Mir452, Mir470, Mir5128, Mir551b, Mir5622, Mir6354, Mir6370, Mir6378, Mir6385, Mir6391, Mir6394, Mir6418, Mir6769b, Mir6921, Mir6939, Mir6961, Mir6963, Mir6969, Mir6973a, Mir6978, Mir6981, Mir6984, Mir7005, Mir7007, Mir7011, Mir7020, Mir7022, Mir7032, Mir7042, Mir7044, Mir7047, Mir7056, Mir7058, Mir7068, Mir7088, Mir710, Mir7211, Mir7216, Mir7241, Mir743, Mir743b, Mir762, Mir7668, Mir8100, Mir874, Mir883a (PMID 34953275)
- Ar, Atp5f1d, Bax, Cox15, Cox4i1, Cox6c, Cox7a2, Cyb561d2, Cyb5r4, Derl2, Edem1, Eif2a, Faf1, Glrx3, Hspb1, Il4, Insig2, Ndufa1, Ndufaf7, Ndufb3, Ndufb5, Ndufs1, Osbp, Pak2, Parp1, Ppargc1a, Sdhaf2, Sdhb, Sdhc, Suclg2, Tgfbr1 (PMID 26187450)
- Alcam, Aldh1a1, Ash1l, Bst2, Cat, Cdkn2b, Cep83, Ces1f, Ces2b, Cpe, Dstn, Gc, Gsta2, Gsta4, Gstm1, Lyz1, Lyz2, Maoa, Msmo1, Nectin3, Pls3, Serpina1a, Sqle, Sqstm1, Tmigd1, Ugdh, Ugt2b34, Ugt2b5 (PMID 24067728)
- Grin2a, Htr3b, Omp, Or1j13, Or1n1b, Or1o2, Or2i1, Or2r11, Or2r2, Or2w3b, Or4p20, Or51f1e, Or51m1, Or52n1, Or52n2c, Or5b3, Or6b2, Or6z1, Or7e166, Or8b37, Or9s27, Tph2 (PMID 27401458)
- Aldh1a2, Atp1a2, Bcas1, Cnp, Enpp6, Hoxb8, Il33, Kank1, Kcnj16, Mag, Mbp, Sparcl1 (PMID 34381081)
- Atp6v0d1, Atp6v1c1, Clcn7, Ctsb, Ctsd, Lamp1, Mcoln1, Rab5a, Rab7, Vps11, Vps16 (PMID 30324847)
- Ccne1, Cdkn1a, Fos, Mcam, Mdm2, Ncam1, Plaur, Serpine1, Tnfrsf10b (PMID 22666406)
- Casp3, Cxcl1, Cxcl2, Ddit3, Icam1, Il6, Jun, Thbs1 (PMID 15010501)
- Atg12, Atg5, Becn1, Foxo1, Foxo3, Map1lc3b, Ulk1 (PMID 27492225)
- Cd34, Cd36, Col1a1, Tgfb1, Timp1, Vegfa (PMID 33866181)
- Ahr, Arnt, Ctnnb1, Gsk3b, Nkx2-5 (PMID 29808276)
- Ccnd1, Myf5, Pax3, Pax7 (PMID 25149082)
- Cyp7a1, Il1b, Krt19, Tnf (PMID 35934034)
- Fth1, Hmgb1, Keap1, Map1lc3a (PMID 37270049)
- Atp6v0d2, Ctsk, Vma21 (PMID 38896780)
- Ackr3, Egfr, Usp16 (PMID 29656123)
- Hes1, Hey1, Hey2 (PMID 39799565)
- Itgb4, Sema5a, Tfrc (PMID 23358150)
- Cyp1a1, Nqo1 (PMID 15337587)
- Gclc, Gpx2 (PMID 26363317)
- Rpa2, Zbtb4 (PMID 23358151)
- Bco1 (PMID 19556237)
- Cyp2a5 (PMID 15041070)
- Fis1 (PMID 36336035)
- Galnt3 (PMID 24614234)
- Gsta1 (PMID 16517059)
- Gstm3 (PMID 31704714)
- Hmox1 (PMID 10473555)
- Hspa1b (PMID 12653483)
- Mettl3 (PMID 36084736)
- Mif (PMID 23085580)
- Mt1 (PMID 10026134)
- Mt2 (PMID 10605938)
- Mt3 (PMID 8917669)
- Nfe2l2 (PMID 30029485)
- Ptgs2 (PMID 11351503)
- Slc40a1 (PMID 20090884)
- Slc5a4a (PMID 12969150)
- Slc5a4b (PMID 11749115)
- Vcam1 (PMID 19609071)
- Vmp1 (PMID 30985881)

Cadmium results in decreased expression of mRNA:
- Aamp, Acot8, Actr1b, Aifm2, Akr1c14, Akr1c18, Angptl3, Antxr1, Atg13, Atp6v1b1, B3gat2, Banp, Bhlhb9, Bptf, Btbd6, Cavin2, Ccl21a, Coq6, Corin, Cyp4a14, Dbndd2, Defb29, Dis3, Echdc3, Efnb1, Ehmt2, Elp3, Errfi1, Exph5, Fabp1, Fntb, G0s2, G3bp1, Gal3st1, Gpm6a, Gtpbp3, H2-Q7, H6pd, Hectd3, Hgh1, Igf2, Inpp5j, Ints6l, Jade1, Kdm6a, Klf13, Knop1, Krt6b, Kyat3, Lsm10, Mapkapk3, Med25, Micu3, Miga1, Mpv17l, Mrpl1, Nelfa, Npc1, Nrtn, Oaz2, Pdk4, Phactr1, Phldb1, Pnkd, Polr3gl, Prlr, Prr15l, Ptpru, Pwwp3a, Rab4a, Rapgef3, Rdh9, Retsat, Rhbg, Rhov, Sbno1, Scamp5, Scd1, Scrib, Serpina1f, Sh3tc2, Sigirr, Slc16a11, Slc16a4, Slc22a17, Slc22a19, Slc23a3, Slc25a32, Slc2a5, Slc37a4, Snx11, Stard3, Sypl2, Tada3, Tcf7l1, Tgoln1, Thap3, Them6, Tnfaip2, Tnpo3, Top3b, Trp53i13, Trub2, Tssc4, Ube2j1, Ube2n, Usp39, Usp47, Vill, Wbp11, Wwp2, Zfp503 (PMID 24067728)
- Acvr1c, Akap5, Bnc1, C5ar2, Ccl2, Ccn4, Ccnd1, Ccr7, Cd6, Cdc26, Cdk13, Cxcl10, Dock7, Duoxa1, Duxbl1, Fgf18, Flt1, Hoxd3, Hras, Igfbp3, Itga6, Itpka, Jam2, Ldb2, Mkks, Ngef, Nr2f1, Osr2, Plcb1, Rint1, Skor1, Tbx1, Zhx3 (PMID 34953275)
- Bcl11b, Eya1, Gpc1, H2-Q4, Hamp, Il18r1, Myo1g, Or1j20, Or2z2, Ppp1r15a, Ppp3cb, Saa2, Scnn1a, Sirpa, Tcf20 (PMID 23358151)
- Akt1, Ap1s3, Fbf1, Fcmr, Ldhc, Pla2g2e, Slc2a13 (PMID 26187450)
- Acrv1, Izumo3, Meioc, Smc3, Stra8, Sycp3 (PMID 36084736)
- Egfr, Fgfr2, Hgf, Igf1, Muc1, Pik3r1 (PMID 22666406)
- Cxcl1, Cxcl2, Il1b, Il6, Tnf (PMID 28666365)
- Cyp7a1, Fads2, Pck1, Ppara, Pparg (PMID 33866181)
- Gclm, Gpx4, Hmox1, Nfe2l2, Nqo1 (PMID 37270049)
- Cldn1, Fgf15, Nr1h4, OCLN1 (PMID 35934034)
- Cyp11a1, Cyp17a1, Hsd3b6, Lhcgr (PMID 35236366)
- Cdh1, Cldn3, Cldn7 (PMID 32711312)
- Cyp3a11, Glb1, Lrp2 (PMID 31704714)
- F11r, Ocln, Tjp1 (PMID 32033263)
- Mt2, Or4c111, Or6c65 (PMID 27401458)
- Myh4, Myh7, Myog (PMID 25149082)
- Ube2d1, Ube2d2a, Ube2d3 (PMID 21467746)
- Atp2c2, Csn2 (PMID 21167921)
- Col1a1, Runx2 (PMID 33396178)
- Cyp26a1, Cyp26b1 (PMID 19556237)
- Dlx1, Sp9 (PMID 34381081)
- Gclc, Gpx1 (PMID 30029485)
- Slc5a1, Slc5a2 (PMID 11749115)
- Adcy9 (PMID 29656123)
- Bcl2 (PMID 27147508)
- Cdh5 (PMID 39799565)
- Cyp1a1 (PMID 16517059)
- Furin (PMID 24614234)
- Selenof (PMID 23358150)

Cadmium results in increased expression of protein:
- Abat, Aldoa, Aldoc, Alg2, Anxa2, Apoa1, Apoe, Camk2d, Camk2g, Ckmt1, Crabp1, Dpp6, Fxyd6, Glud1, Glul, Gpi1, Hpca, Hpcal1, Ldha, Nefm, Pfkl, Slc12a5, Slc1a3, Slc6a11, Stmn2, Syn2, Tuba4a (PMID 34381081)
- Acta2, Cd34, Des, Vegfa (PMID 33866181)
- Adgre1, Gpt, Krt19, Tnf (PMID 35934034)
- Havcr1, Hspa5, P4hb, Sqstm1 (PMID 36983052)
- Hes1, Hey1, Hey2, Notch1 (PMID 39799565)
- Mettl14, Mettl3, Nox4, Ythdf2 (PMID 36084736)
- Ppp3ca, Ppp3cb, Ppp3cc, Tfeb (PMID 30324847)
- Aoc1, Il1a (PMID 32711312)
- Asns, Slc1a5 (PMID 39032683)
- Atg5, Atg7 (PMID 37148155)
- Cdkn1a, Trp53 (PMID 12189181)
- Ftl1, Pink1 (PMID 37270049)
- H2ax, Xpo1 (PMID 33396178)
- Il1b, Il6 (PMID 23548128)
- Miox, Mlkl (PMID 35100813)
- Nfatc1, Nfe2l1 (PMID 38896780)
- Sod1, Sod2 (PMID 29111403)
- Aim2 (PMID 38944328)
- Bax (PMID 28286268)
- Bnip3 (PMID 24824807)
- Cat (PMID 31521246)
- Col1a1 (PMID 34875320)
- Cryab (PMID 15590893)
- Ddit3 (PMID 19442655)
- Fis1 (PMID 36336035)
- Foxo1 (PMID 27492225)
- Galnt3 (PMID 24614234)
- Grin2a (PMID 27401458)
- Hmox1 (PMID 14658758)
- Jun (PMID 32058163)
- Lhb (PMID 35236366)
- Mki67 (PMID 38563870)
- Mt1 (PMID 11771854)
- Nfe2l2 (PMID 30029485)
- Nqo1 (PMID 30717178)
- Slc40a1 (PMID 20090884)
- Trp53 (PMID 21467746)
- Vcam1 (PMID 19609071)
- Vmp1 (PMID 30985881)

Cadmium results in increased oxidation of protein:
- Atp1a1, Cap1, Capn2, Capza2, Cdc42, Cfl1, Csrp1, D1Pas1, Des, Dstn, Fasn, Fkbp1a, Flna, Flnb, Gsn, Hint1, Hnrnpa1, Hspa8, Myh9, Myo1c, Prdx1, Rac1, Rac3, Rack1, Rhoc, Rpl13a, Rpl14, Rpl32, Rpl4, Rpn1, Rrbp1, S100a11, Tcp1, Tns3, Tpi1, Vars1, Vim (PMID 24077948)
- Abat, Acaa1b, Acaa2, Acad8, Acadl, Acadm, Acadsb, Acadvl, Acsl1, Acsl5, Aldh2, Aldh6a1, Cpt2, Crat, Crot, Echs1, Hadh, Hadhb, Hibch, Hmgcl, Hmgcs2, Ivd, Mccc1, Mccc2, Mmut, Pccb, Slc25a20 (PMID 24496640)

Cadmium results in decreased expression of protein:
- H1f3, H1f4, Ptma, Set, Srsf4, Trp53i11 (PMID 34381081)
- Casp9, Runx2, Stc2 (PMID 33396178)
- Cdh1, Cldn3, Tjp1 (PMID 32711312)
- Cox4i1, Sirt3, Sod2 (PMID 28286268)
- Cyp11a1, Cyp17a1, Lhcgr (PMID 35236366)
- Aldh1a1, Wt1 (PMID 37506864)
- Atp2a2, Ern1 (PMID 36983052)
- Bax, Bcl2 (PMID 22356713)
- Cebpa, Pparg (PMID 21848503)
- Gclc, Gpx1 (PMID 30029485)
- Igfbp1, Prl (PMID 39892737)
- Atp2c1 (PMID 21167921)
- Cdh5 (PMID 39799565)
- Cftr (PMID 20363832)
- Cxcl1 (PMID 28666365)
- Fgf15 (PMID 35934034)
- Gls (PMID 39032683)
- Gpx4 (PMID 37270049)
- Il10 (PMID 37357614)
- Keap1 (PMID 31521246)
- Pcna (PMID 34953275)
- Sqstm1 (PMID 30324847)
- Stra8 (PMID 36084736)

Cadmium affects the expression of mRNA:
- Mt1, Mt2, Slc11a2, Slc30a4, Slc30a8, Slc39a14, Slc39a5, Slc39a7, Slc39a9 (PMID 25294218)
- Cat, Gpx1, Il1a, Il1b, Sod1, Sod2, Tnf (PMID 26363317)
- Aqp2, Arg2, Bfsp2, Hoxa6, Klk1b21 (PMID 35236366)
- Nr0b2 (PMID 35934034)
- Ptgs1 (PMID 11351503)

Cadmium results in increased activity of protein:
- Foxd3, Gata1, Hif1a, Surf2 (PMID 33642518)
- Casp3, Mapk1, Mapk3 (PMID 15254339)
- Casp12, Xbp1 (PMID 20600546)
- Cyp1a1, Nqo1 (PMID 15337587)
- Casp8 (PMID 27147508)
- Casp9 (PMID 19182378)
- Cat (PMID 26363317)
- Gpt (PMID 32033263)
- Hsf1 (PMID 16282982)
- Mpo (PMID 32711312)
- Nfe2l2 (PMID 30114225)
- Nr1i3 (PMID 30203046)
- Pla2g4a (PMID 15212812)
- Ptgs2 (PMID 11997384)
- Trp53 (PMID 22634143)

Cadmium results in decreased activity of protein:
- Afp, Foxf2, Hinfp, Nedd9, Pax3, Tcf3, Tead4, Tfap2a, Usf1 (PMID 33642518)
- Cat, Gsr (PMID 17262218)
- Ache (PMID 25463594)
- Bach1 (PMID 14504288)
- Eif2ak1 (PMID 17689536)
- Gpd1 (PMID 21848503)
- Trp53 (PMID 10531375)
- Trpc6 (PMID 11179201)

Cadmium affects the expression of protein:
- Ahsg, Dnm1, Eno1, Gstm1, H1f5, Hprt1, Ndrg2, Prkacb, Satb2, Sncb, Tpi1, Trf, Vsnl1 (PMID 34381081)
- Cyp17a1, Lhcgr, Nos3 (PMID 31423163)

Cadmium results in increased phosphorylation of protein:
- Mapk1, Mapk3, Mapk8, Mapk9, Pla2g4a (PMID 15212812)
- Akt1 (PMID 24449419)
- Egfr (PMID 33866181)
- Foxo3 (PMID 28286268)
- Gsk3b (PMID 19126599)
- H2ax (PMID 31521246)
- Mlkl (PMID 35100813)
- Rps6kb1 (PMID 30324847)
- Stk11 (PMID 21767558)

Cadmium results in decreased phosphorylation of protein:
- Mapk1, Mapk3, Rela (PMID 28666365)
- Akt1, Tfe3 (PMID 30324847)
- Mtor (PMID 29111403)
- Pln (PMID 36983052)
- Rps6kb1 (PMID 21767558)

Cadmium affects the localization of protein:
- Aifm1 (PMID 23548128)
- Dstn (PMID 24077948)
- Endog (PMID 23315796)
- Map1lc3b (PMID 29111403)
- Mtf1 (PMID 20688958)
- Nr1i3 (PMID 31704714)
- Sqstm1 (PMID 31521246)

Cadmium results in increased cleavage of protein:
- Casp3, Casp8, Parp1 (PMID 29111403)
- Bax (PMID 29982767)
- Gsdmd (PMID 38944328)

Cadmium results in increased expression of:
- Il6, Tnf (PMID 25149082)
- Pink1, Prkn (PMID 25464205)
- Slc30a1 (PMID 19288494)

Cadmium results in increased secretion of protein:
- Il6, Tnf (PMID 38944328)
- Fgf23 (PMID 24614234)

Cadmium affects the phosphorylation of protein:
- Mapk1, Mapk3 (PMID 31704714)
- Zhx2 (PMID 33866181)

Cadmium results in increased ubiquitination of protein:
- Prnp (PMID 22995398)
- Ptgs2 (PMID 11997384)
- Sqstm1 (PMID 31521246)

Cadmium results in decreased cleavage of protein:
- Casp3, Parp1 (PMID 33396178)

Cadmium binds to protein:
- Mif (PMID 23085580)
- Mt4 (PMID 16556599)

Cadmium affects the activity of protein:
- Alad (PMID 15454309)

Cadmium affects the expression of:
- Eif3i (PMID 12395402)

Cadmium results in increased acetylation of protein:
- Foxo3 (PMID 28286268)

Cadmium results in increased expression of protein modified form:
- Map1lc3b (PMID 19126599)

Cadmium results in increased lipidation of protein:
- Map1lc3b (PMID 30324847)

Cadmium results in increased degradation of mRNA:
- Nqo1 (PMID 18474416)

Cadmium affects the glycosylation of protein:
- Ptgs2 (PMID 11997384)

Cadmium results in increased susceptibility to:
- Tnf (PMID 12189181)

Cadmium affects the folding of protein:
- Trp53 (PMID 8467489)

Cadmium results in decreased expression of:
- Ubc (PMID 29415948)

Interactions in context:
- [Cadmium Chloride results in increased abundance of Cadmium] which results in decreased expression of A2M protein (PMID 32935165)
- [Cadmium Chloride results in increased abundance of Cadmium] which results in increased expression of AACS mRNA (PMID 37325564)
- [Cadmium Chloride results in increased abundance of Cadmium] which results in increased expression of AADAT mRNA (PMID 37236586)
- [Cadmium Chloride results in increased abundance of Cadmium] which results in increased expression of AAGAB mRNA (PMID 37236586)
- [Cadmium Chloride results in increased abundance of Cadmium] which affects the expression of AAK1 mRNA (PMID 28111341)
- [Cadmium Chloride results in increased abundance of Cadmium] which results in decreased expression of AAK1 mRNA (PMID 37236586)
- [Cadmium Chloride results in increased abundance of Cadmium] which results in increased expression of AAMP mRNA (PMID 28111341, 37236586)
- [Cadmium Chloride results in increased abundance of Cadmium] which affects the expression of AASDH mRNA (PMID 37236586)
- [Cadmium Chloride results in increased abundance of Cadmium] which results in decreased expression of AASS mRNA (PMID 37236586)
- [Cadmium Chloride results in increased abundance of Cadmium] which results in decreased expression of ABAT mRNA (PMID 28111341)
- [Cadmium Chloride results in increased abundance of Cadmium] which results in increased expression of ABCA14 mRNA (PMID 37236586)
- [Cadmium Chloride results in increased abundance of Cadmium] which results in decreased expression of ABCA6 mRNA (PMID 28111341)
- [Cadmium Chloride results in increased abundance of Cadmium] which results in increased expression of ABCA7 mRNA (PMID 37236586)
- [Cadmium Chloride results in increased abundance of Cadmium] which results in increased expression of ABCA9 mRNA (PMID 37236586)
- [Cadmium Chloride results in increased abundance of Cadmium] which results in increased expression of ABCB10 mRNA (PMID 37236586)
- [Cadmium co-treated with Arsenic co-treated with Mercury co-treated with Diclofenac co-treated with flumequine] results in decreased expression of ABCB11 mRNA (PMID 38945390)
- Sodium Selenite promotes the reaction [[Cadmium co-treated with Arsenic co-treated with Mercury co-treated with Diclofenac co-treated with flumequine] results in decreased expression of ABCB11 mRNA] (PMID 38945390)
- [Cadmium Chloride results in increased abundance of Cadmium] which results in increased expression of ABCB6 mRNA (PMID 37236586)
- [Cadmium Chloride results in increased abundance of Cadmium] which results in decreased expression of ABCC10 mRNA (PMID 37236586)
- [Cadmium Chloride results in increased abundance of Cadmium] which results in increased expression of ABCC3 mRNA (PMID 37236586)
- [Cadmium Chloride results in increased abundance of Cadmium] which results in increased expression of ABCC5 mRNA (PMID 37236586)
- [Cadmium Chloride results in increased abundance of Cadmium] which results in increased expression of ABCC6 mRNA (PMID 37236586)
- [Cadmium Chloride results in increased abundance of Cadmium] which results in decreased expression of ABCC9 mRNA (PMID 37236586)
- [Cadmium Chloride results in increased abundance of Cadmium] which results in increased expression of ABCD1 mRNA (PMID 37236586)
- [Cadmium Chloride results in increased abundance of Cadmium] which results in increased expression of ABCD2 mRNA (PMID 37236586)
- [Cadmium Chloride results in increased abundance of Cadmium] which results in increased expression of ABCD3 mRNA (PMID 37325564)
- [Cadmium Chloride results in increased abundance of Cadmium] which results in decreased expression of ABCE1 mRNA (PMID 37236586)
- ABCG2 gene mutant form results in increased susceptibility to [Cadmium Chloride results in increased abundance of Cadmium] (PMID 37941438)
- [ABCG2 gene mutant form results in increased susceptibility to [Cadmium Chloride results in increased abundance of Cadmium]] which results in decreased expression of CTNNB1 protein (PMID 37941438)
- [ABCG2 gene mutant form results in increased susceptibility to [Cadmium Chloride results in increased abundance of Cadmium]] which results in decreased expression of SLC11A2 protein (PMID 37941438)
- [ABCG2 gene mutant form results in increased susceptibility to [Cadmium Chloride results in increased abundance of Cadmium]] which results in decreased expression of SLC30A1 protein (PMID 37941438)
- [ABCG2 gene mutant form results in increased susceptibility to [Cadmium Chloride results in increased abundance of Cadmium]] which results in decreased expression of SLC39A14 protein (PMID 37941438)
- [Cadmium Chloride results in increased abundance of Cadmium] which results in increased expression of ABCG2 protein (PMID 37941438)
- [Cadmium Chloride results in increased abundance of Cadmium] which results in increased expression of ABCG5 mRNA (PMID 37236586)
- [Cadmium Chloride results in increased abundance of Cadmium] which results in increased expression of ABCG8 mRNA (PMID 37236586)
- [Cadmium Chloride results in increased abundance of Cadmium] which results in increased expression of ABHD10 mRNA (PMID 37236586)
- [Cadmium Chloride results in increased abundance of Cadmium] which results in increased expression of ABHD13 mRNA (PMID 37236586)
- [Cadmium Chloride results in increased abundance of Cadmium] which results in increased expression of ABHD14A mRNA (PMID 37236586)
- [Cadmium Chloride results in increased abundance of Cadmium] which results in increased expression of ABHD17B mRNA (PMID 37236586)
- [Cadmium Chloride results in increased abundance of Cadmium] which results in decreased expression of ABHD17C mRNA (PMID 37236586)
- [Cadmium Chloride results in increased abundance of Cadmium] which results in increased expression of ABI3 mRNA (PMID 37236586)
- [Cadmium Chloride results in increased abundance of Cadmium] which results in increased expression of ABL1 mRNA (PMID 28111341, 37236586)
- [Cadmium Chloride results in increased abundance of Cadmium] which results in decreased expression of ABL2 mRNA (PMID 37236586)
- [Cadmium Chloride results in increased abundance of Cadmium] which affects the expression of ABLIM3 mRNA (PMID 28111341)
- [Cadmium Chloride results in increased abundance of Cadmium] which results in decreased expression of ABTB2 mRNA (PMID 37236586)
- [Cadmium Chloride results in increased abundance of Cadmium] which results in increased expression of ACAA1A mRNA (PMID 37236586)
- [Cadmium Chloride results in increased abundance of Cadmium] which results in increased expression of ACAA2 mRNA (PMID 38382403)
- [Cadmium Chloride results in increased abundance of Cadmium] which results in decreased expression of ACACA mRNA (PMID 28111341)
- [Cadmium Chloride results in increased abundance of Cadmium] which results in increased expression of ACACA mRNA (PMID 37236586)
- [Cadmium Chloride results in increased abundance of Cadmium] which results in decreased expression of ACACB mRNA (PMID 37236586, 37325564)
- [Cadmium Chloride results in increased abundance of Cadmium] which results in increased expression of ACAD10 mRNA (PMID 37236586)
- [Cadmium Chloride results in increased abundance of Cadmium] which results in increased expression of ACAD12 mRNA (PMID 37236586)
- [Cadmium Chloride results in increased abundance of Cadmium] which results in increased expression of ACADL mRNA (PMID 38382403)
- [Cadmium Chloride results in increased abundance of Cadmium] which results in increased expression of ACADM mRNA (PMID 38382403)
- [Cadmium Chloride results in increased abundance of Cadmium] which results in increased expression of ACADS mRNA (PMID 37236586, 38382403)
- [Cadmium Chloride results in increased abundance of Cadmium] which results in increased oxidation of ACADS protein (PMID 30529385)
- [Cadmium Chloride results in increased abundance of Cadmium] which results in increased expression of ACAP1 mRNA (PMID 37236586)
- [Cadmium Chloride results in increased abundance of Cadmium] which results in increased expression of ACAP2 mRNA (PMID 37236586)
- [Cadmium Chloride results in increased abundance of Cadmium] which results in increased expression of ACAT1 mRNA (PMID 38382403)
- [Cadmium Chloride results in increased abundance of Cadmium] which results in decreased expression of ACHE mRNA (PMID 37325564)
- Proanthocyanidins inhibits the reaction [Cadmium results in decreased activity of ACHE protein] (PMID 25463594)
- [Cadmium Chloride results in increased abundance of Cadmium] which results in decreased expression of ACIN1 mRNA (PMID 37325564)
- [Cadmium Chloride results in increased abundance of Cadmium] which results in increased expression of ACIN1 mRNA (PMID 28111341)
- [Cadmium Chloride results in increased abundance of Cadmium] which results in decreased expression of ACKR2 mRNA (PMID 37236586)
- [Cadmium Chloride results in increased abundance of Cadmium] which results in decreased expression of ACMSD mRNA (PMID 37236586)
- [Cadmium Chloride results in increased abundance of Cadmium] which results in decreased expression of ACNAT2 mRNA (PMID 37236586)
- [Cadmium Chloride results in increased abundance of Cadmium] which results in increased expression of ACO1 mRNA (PMID 37236586)
- [Cadmium Chloride results in increased abundance of Cadmium] which results in increased oxidation of ACO2 protein (PMID 30529385)
- [Cadmium Chloride results in increased abundance of Cadmium] which affects the expression of ACOT11 mRNA (PMID 37236586)
- [Cadmium Chloride results in increased abundance of Cadmium] which results in increased expression of ACOT11 mRNA (PMID 37236586)
- [Cadmium Chloride results in increased abundance of Cadmium] which results in increased expression of ACOT2 mRNA (PMID 37325564)
- [Cadmium Chloride results in increased abundance of Cadmium] which results in increased expression of ACOT3 mRNA (PMID 37236586)
- [Cadmium Chloride results in increased abundance of Cadmium] which results in increased expression of ACOT4 mRNA (PMID 37236586, 38382403)
- [Cadmium Chloride results in increased abundance of Cadmium] which results in increased expression of ACOT9 mRNA (PMID 38382403)
- [Cadmium Chloride results in increased abundance of Cadmium] which results in increased expression of ACOX1 mRNA (PMID 38382403)
- [Cadmium Chloride results in increased abundance of Cadmium] which results in decreased expression of ACOX3 mRNA (PMID 37236586)
- 1,2-bis(2-aminophenoxy)ethane N,N,N',N'-tetraacetic acid acetoxymethyl ester affects the reaction [[Cadmium co-treated with TNFSF11 protein co-treated with CSF1R protein] affects the expression of ACP5 protein] (PMID 32522522)
- 2-aminoethoxydiphenyl borate affects the reaction [[Cadmium co-treated with TNFSF11 protein co-treated with CSF1R protein] affects the expression of ACP5 protein] (PMID 32522522)
- [[Cadmium Chloride results in increased abundance of Cadmium] which co-treated with TNFSF11 protein] results in increased expression of ACP5 protein (PMID 35772369)
- [Cadmium Chloride results in increased abundance of Cadmium] which results in decreased expression of ACP5 mRNA (PMID 37325564)
- [Cadmium Chloride results in increased abundance of Cadmium] which results in increased expression of ACP5 protein (PMID 31793751)
- [Cadmium co-treated with TNFSF11 protein co-treated with CSF1R protein] affects the expression of ACP5 mRNA (PMID 32522522)
- [Cadmium co-treated with TNFSF11 protein co-treated with CSF1R protein] affects the expression of ACP5 protein (PMID 32522522)
- KN 93 affects the reaction [[Cadmium co-treated with TNFSF11 protein co-treated with CSF1R protein] affects the expression of ACP5 protein] (PMID 32522522)
- LGR4 protein inhibits the reaction [[[Cadmium Chloride results in increased abundance of Cadmium] which co-treated with TNFSF11 protein] results in increased expression of ACP5 protein] (PMID 35772369)
- [NFE2L2 protein affects the susceptibility to Cadmium] which affects the expression of ACP5 protein (PMID 38896780)
- STO 609 affects the reaction [[Cadmium co-treated with TNFSF11 protein co-treated with CSF1R protein] affects the expression of ACP5 protein] (PMID 32522522)
- W 7 affects the reaction [[Cadmium co-treated with TNFSF11 protein co-treated with CSF1R protein] affects the expression of ACP5 protein] (PMID 32522522)
- [Cadmium Chloride results in increased abundance of Cadmium] which results in increased expression of ACPP mRNA (PMID 37325564)
- [Cadmium Chloride results in increased abundance of Cadmium] which results in decreased expression of ACRBP mRNA (PMID 37325564)
- Dietary Fats promotes the reaction [Cadmium results in decreased expression of ACRV1 mRNA] (PMID 36084736)
- [Cadmium Chloride results in increased abundance of Cadmium] which results in decreased expression of ACSL1 mRNA (PMID 28111341)
- [Cadmium Chloride results in increased abundance of Cadmium] which results in increased expression of ACSL1 mRNA (PMID 38382403)
- [Cadmium Chloride results in increased abundance of Cadmium] which affects the expression of ACSL4 mRNA (PMID 37236586)
- [Cadmium Chloride results in increased abundance of Cadmium] which results in increased expression of ACSM5 mRNA (PMID 37236586)
- [Cadmium Chloride results in increased abundance of Cadmium] which results in increased expression of ACSS1 mRNA (PMID 37325564)
- [Cadmium Chloride results in increased abundance of Cadmium] which results in decreased expression of ACTA2 mRNA (PMID 37325564)
- [Cadmium Chloride results in increased abundance of Cadmium] which results in increased expression of ACTA2 protein (PMID 37236586)
- [Carbon Tetrachloride co-treated with Cadmium] results in increased expression of ACTA2 protein (PMID 33866181)
- METTL3 protein inhibits the reaction [[Cadmium Chloride results in increased abundance of Cadmium] which results in increased expression of ACTA2 protein] (PMID 37236586)
- [Cadmium Chloride results in increased abundance of Cadmium] which results in decreased expression of ACTG2 mRNA (PMID 37325564)
- [Cadmium Chloride results in increased abundance of Cadmium] which results in increased expression of ACTN1 mRNA (PMID 37236586)
- [Cadmium Chloride results in increased abundance of Cadmium] which results in increased expression of ACTR1B mRNA (PMID 37236586)
- [Cadmium Chloride results in increased abundance of Cadmium] which results in decreased expression of ACTR3 mRNA (PMID 28111341)
- [Cadmium Chloride results in increased abundance of Cadmium] which results in decreased expression of ACTR5 mRNA (PMID 37236586)
- [Cadmium Chloride results in increased abundance of Cadmium] which results in decreased expression of ACTR8 mRNA (PMID 37236586)
- [Cadmium Chloride results in increased abundance of Cadmium] which results in decreased expression of ACVR2A mRNA (PMID 37236586)
- [Cadmium Chloride results in increased abundance of Cadmium] which results in decreased expression of ACVR2B mRNA (PMID 37325564)
- [Cadmium Chloride results in increased abundance of Cadmium] which results in increased expression of ACVR2B mRNA (PMID 28111341)
- [Cadmium Chloride results in increased abundance of Cadmium] which results in increased expression of ACY1 mRNA (PMID 37236586)
- [Cadmium Chloride results in increased abundance of Cadmium] which results in increased expression of ACY3 mRNA (PMID 37236586)
- [Cadmium Chloride results in increased abundance of Cadmium] which results in increased expression of ADAL mRNA (PMID 28111341)
- [Cadmium Chloride results in increased abundance of Cadmium] which results in increased expression of ADAM11 mRNA (PMID 37236586)
- [Cadmium Chloride results in increased abundance of Cadmium] which results in increased expression of ADAM1B mRNA (PMID 28111341)
- [Cadmium Chloride results in increased abundance of Cadmium] which affects the expression of ADAM5 mRNA (PMID 28111341)
- [Cadmium Chloride results in increased abundance of Cadmium] which results in increased expression of ADAM8 mRNA (PMID 37236586)
- [Cadmium Chloride results in increased abundance of Cadmium] which results in decreased expression of ADAM9 mRNA (PMID 32199951)
- [Cadmium Chloride results in increased abundance of Cadmium] which results in decreased expression of ADAMTS10 mRNA (PMID 37325564)
- [Cadmium Chloride results in increased abundance of Cadmium] which results in decreased expression of ADAMTSL1 mRNA (PMID 37325564)
- [Cadmium Chloride results in increased abundance of Cadmium] which results in increased expression of ADAMTSL1 mRNA (PMID 37236586)
- [Cadmium Chloride results in increased abundance of Cadmium] which results in increased expression of ADAMTSL5 mRNA (PMID 28111341)
- [Cadmium Chloride results in increased abundance of Cadmium] which results in increased expression of ADAT1 mRNA (PMID 37236586)
- [Cadmium Chloride results in increased abundance of Cadmium] which results in decreased expression of ADCY1 mRNA (PMID 37236586)
- [Cadmium Chloride results in increased abundance of Cadmium] which results in decreased expression of ADCY10 mRNA (PMID 37236586)
- [Cadmium Chloride results in increased abundance of Cadmium] which results in increased expression of ADCY3 mRNA (PMID 38382403)
- [Cadmium Chloride results in increased abundance of Cadmium] which results in increased expression of ADCY5 mRNA (PMID 38382403)
- [Cadmium Chloride results in increased abundance of Cadmium] which results in decreased expression of ADCY6 mRNA (PMID 37325564)
- [Cadmium Chloride results in increased abundance of Cadmium] which results in increased expression of ADCY9 mRNA (PMID 38382403)
- Selenium inhibits the reaction [Cadmium results in decreased expression of ADCY9 mRNA] (PMID 29656123)
- [Cadmium Chloride results in increased abundance of Cadmium] which results in increased expression of ADD1 mRNA (PMID 37236586)
- [Carbon Tetrachloride co-treated with Cadmium] results in increased expression of ADGRE1 protein (PMID 33866181)
- [Cadmium Chloride results in increased abundance of Cadmium] which results in increased expression of ADGRE4 mRNA (PMID 37236586)
- [Cadmium Chloride results in increased abundance of Cadmium] which results in increased expression of ADGRE5 mRNA (PMID 37236586)
- [Cadmium Chloride results in increased abundance of Cadmium] which results in increased expression of ADGRG6 mRNA (PMID 37236586)
- [Cadmium Chloride results in increased abundance of Cadmium] which results in increased expression of ADGRL1 mRNA (PMID 37236586)
- [Cadmium Chloride results in increased abundance of Cadmium] which results in increased expression of ADGRV1 mRNA (PMID 37236586)
- [Cadmium Chloride results in increased abundance of Cadmium] which results in increased expression of ADH1 mRNA (PMID 37236586)
- [Cadmium Chloride results in increased abundance of Cadmium] which results in decreased expression of ADH6-PS1 mRNA (PMID 37236586)
- [Cadmium Chloride results in increased abundance of Cadmium] which results in increased expression of ADHFE1 mRNA (PMID 37236586)
